Phospholipid metabolism in Streptococcus pyogenes serotype M3 (strain SSI-1)

Class: Lipid metabolism

Member: Phosphate acyltransferase, gene plsX (SPs0018), UniProt P0DD09, EC 2.3.1.274
  a fatty acyl-[ACP] + phosphate = an acyl phosphate + holo-[ACP] [RHEA:42292]
  Location: Cytoplasm
  Function: Catalyzes the reversible formation of acyl-phosphate (acyl-PO(4)) from acyl-[acyl-carrier-protein] (acyl-ACP). This enzyme utilizes acyl-ACP as fatty acyl donor, but not acyl-CoA.
  Evidence for the pathway: by sequence model
Member: Glycerol-3-phosphate acyltransferase, gene plsY (SPs1230), UniProt P0DD11, EC 2.3.1.275
  an acyl phosphate + sn-glycerol 3-phosphate = a 1-acyl-sn-glycero-3-phosphate + phosphate [RHEA:34075]
  Location: Cell membrane; Multi-pass membrane protein
  Function: Catalyzes the transfer of an acyl group from acyl-phosphate (acyl-PO(4)) to glycerol-3-phosphate (G3P) to form lysophosphatidic acid (LPA). This enzyme utilizes acyl-phosphate as fatty acyl donor, but not acyl-CoA or acyl-ACP.
  Evidence for the pathway: by sequence model
